EC 2.7.11.1: non-specific serine/threonine protein kinase (BRENDA) (part 23 of 28)

Protein in Bifidobacterium longum: M1QEG4, M1R338, M1R341, M1R969, M1RFK9, M1RNN3 [Alekseeva 2015a]; M1QEG4, M1R338, M1R344, M1R969, M1RFK9, M1RNN3 [Alekseeva 2015b]
Natural substrates and products in Bifidobacterium longum: ATP + a protein -> ADP + a phosphoprotein [Alekseeva 2015a]; ATP + a protein <=> ADP + a phosphoprotein [Alekseeva 2015b]
Substrates and products in Bifidobacterium longum: isoform Pkb3 is able to autophosphorylate its catalytic domain [Alekseeva 2015a]; the enzyme performs autophosphorylation [Alekseeva 2015b]; the enzyme does not perform autophosphorylation [Alekseeva 2015b]; the enzyme's catalytic domain performs autophosphorylation [Alekseeva 2015b]
Cofactors in Bifidobacterium longum: ADP [Alekseeva 2015b]; ATP [Alekseeva 2015b]
Function in Bifidobacterium longum: physiological function (serine/threonine protein kinases (STPK) are enzymes that modify other proteins by reversible phosphorylation at serine or threonine residues within consensus sequences, thereby modulating the activity of a broad range of enzymes and controlling specific protein-protein interactions. STPKs of Bifidobacterium can be elements of signal transduction networks and play major regulatory roles in bifidobacterial cells) [Alekseeva 2015b]
Post-translational modification in Bifidobacterium longum: the enzyme does not autophosphorylate [Alekseeva 2015b]; phosphoprotein (the enzyme performs autophosphorylation) [Alekseeva 2015b]
Subunits in Bifidobacterium longum: x * 34592, isoform Pkb6, calculated from amino acid sequence [Alekseeva 2015a]; x * 44000, isoform Pkb1 catalytic domain, SDS-PAGE [Alekseeva 2015a]; x * 44000, isoform Pkb4 catalytic domain, SDS-PAGE [Alekseeva 2015a]; x * 45000, isoform Pkb2 catalytic domain, SDS-PAGE [Alekseeva 2015a]; x * 45000, isoform Pkb6 catalytic domain, SDS-PAGE [Alekseeva 2015a]; x * 47000, isoform Pkb5 catalytic domain, SDS-PAGE [Alekseeva 2015a]; x * 48000, isoform Pkb3 catalytic domain, SDS-PAGE [Alekseeva 2015a]; x * 51540, isoform Pkb2, calculated from amino acid sequence [Alekseeva 2015a]; x * 60439, isoform Pkb4, calculated from amino acid sequence [Alekseeva 2015a]; x * 72260, isoform Pkb5, calculated from amino acid sequence [Alekseeva 2015a]; x * 76989, isoform Pkb3, calculated from amino acid sequence [Alekseeva 2015a]; x * 80070, isoform Pkb1, calculated from amino acid sequence [Alekseeva 2015a]; 1 * 51540, mass spectrometry, 1 * 45000, recombinant enzyme, SDS-PAGE, 1 * 26766, enzyme catalytic domain, mass spectrometry [Alekseeva 2015b]; x * 60439, mass spectrometry, x * 44000, recombinant enzyme, SDS-PAGE, x * 25916, enzyme catalytic domain, mass spectrometry [Alekseeva 2015b]; x * 72260, mass spectrometry, x * 47000, recombinant enzyme, SDS-PAGE, x * 29344, enzyme catalytic domain, mass spectrometry [Alekseeva 2015b]; dimer (2 * 44000, recombinant enzyme, SDS-PAGE, 2 * 26334, enzyme catalytic domain, mass spectrometry) [Alekseeva 2015b]; dimer (2 * 48000, recombinant enzyme, SDS-PAGE, 2 * 30363, enzyme catalytic domain, mass spectrometry) [Alekseeva 2015b]; monomer (1 * 34592, mass spectrometry, 1 * 45000, recombinant enzyme, SDS-PAGE, 1 * 26705, enzyme catalytic domain, mass spectrometry) [Alekseeva 2015b]
Molecular weight in Bifidobacterium longum: 44000 Da [Alekseeva 2015a]; 45000 Da [Alekseeva 2015a]; 47000 Da [Alekseeva 2015a]; 48000 Da [Alekseeva 2015a]; 34592 Da (mass spectrometry) [Alekseeva 2015b]; 51540 Da (mass spectrometry) [Alekseeva 2015b]; 76989 Da (mass spectroemtry) [Alekseeva 2015b]; 80070 Da (mass spectrometry) [Alekseeva 2015b]
pH optimum in Bifidobacterium longum: 7.4 (assay at) [Alekseeva 2015b]
Temperature optimum in Bifidobacterium longum: 22-37 °C (assay at room temperature or at 37°C) [Alekseeva 2015b]
pI in Bifidobacterium longum: 4.9 (isoform Pkb3, calculated from amino acid sequence) [Alekseeva 2015a]; 5.1 (isoform Pkb1, calculated from amino acid sequence) [Alekseeva 2015a]; 5.3 (isoform Pkb4, calculated from amino acid sequence) [Alekseeva 2015a]; 5.5 (isoform Pkb5, calculated from amino acid sequence) [Alekseeva 2015a]; 6.3 (isoform Pkb2, calculated from amino acid sequence) [Alekseeva 2015a]; 7 (isoform Pkb6, calculated from amino acid sequence) [Alekseeva 2015a]; 4.87 (isoelectric focusing) [Alekseeva 2015b]; 5.14 (isoelectric focusing) [Alekseeva 2015b]; 5.34 (isoelectric focusing) [Alekseeva 2015b]; 5.54 (isoelectric focusing) [Alekseeva 2015b]; 6.32 (isoelectric focusing) [Alekseeva 2015b]; 6.97 (isoelectric focusing) [Alekseeva 2015b]
Cloning in Bifidobacterium longum: expressed in Escherichia coli BL21(DE3) cells [Alekseeva 2015a]; gene pkb1, DNA and amino acid sequence determination and analysis, recombinant expression of His-tagged isozyme in Escherichia coli strain BL21(DE3)pLysS in inclusion bodies [Alekseeva 2015b]; gene pkb2, DNA and amino acid sequence determination and analysis, recombinant expression of His-tagged isozyme in Escherichia coli strain BL21(DE3)pLysS in inclusion bodies [Alekseeva 2015b]; gene pkb3, DNA and amino acid sequence determination and analysis, recombinant expression in Escherichia coli strain BL21(DE3)pLysS [Alekseeva 2015b]; gene pkb4, DNA and amino acid sequence determination and analysis, recombinant expression in Escherichia coli strain BL21(DE3)pLysS [Alekseeva 2015b]; gene pkb5, DNA and amino acid sequence determination and analysis, recombinant expression of His-tagged isozyme in Escherichia coli strain BL21(DE3)pLysS in inclusion bodies [Alekseeva 2015b]; gene pkb6, DNA and amino acid sequence determination and analysis, recombinant expression of His-tagged isozyme in Escherichia coli strain BL21(DE3)pLysS in inclusion bodies [Alekseeva 2015b]
Purification in Bifidobacterium longum: Ni-NTA column chromatography [Alekseeva 2015a]; recombinant enzyme from Escherichia coli strain BL21(DE3)pLysS by nickel affinity chromatography [Alekseeva 2015b]; recombinant His-tagged isozyme, solubilized from Escherichia coli strain BL21(DE3)pLysS inclusion bodies, by nickel affinity chromatography [Alekseeva 2015b]; the recombinant His-tagged isozyme Pkb5 catalytic domain is purified and eluted from nickel affinity chromatography by a solution containing 6 M urea, 100 mM Na2HPO4, 10 mM Tris-HCl, 50 mM imidazole, pH 5.3, and 300 mM imidazole, followed by renaturing via dialysis against 1.5 M urea, 50 mM Tris-HCl, 200 mM NaCl, 10% glycerol, pH 8.0 [Alekseeva 2015b]
Renaturation in Bifidobacterium longum: recombinant His-tagged isozyme Pkb1 from Escherichia coli inclusion bodies by denaturing lysis buffer, containing 6 M urea, 100 mM Na2HPO4, 10 mM Tris-HCl, pH 8.0, and dialysis [Alekseeva 2015b]; recombinant His-tagged isozyme Pkb2 from Escherichia coli inclusion bodies by denaturing lysis buffer, containing 6 M urea, 100 mM Na2HPO4, 10 mM Tris-HCl, pH 8.0, and dialysis [Alekseeva 2015b]; recombinant His-tagged isozyme Pkb5 catalytic domain from Escherichia coli inclusion bodies by denaturing lysis buffer, containing 6 M urea, 100 mM Na2HPO4, 10 mM Tris-HCl, pH 8.0 [Alekseeva 2015b]; recombinant His-tagged isozyme Pkb6 from Escherichia coli inclusion bodies by denaturing lysis buffer, containing 6 M urea, 100 mM Na2HPO4, 10 mM Tris-HCl, pH 8.0, and dialysis [Alekseeva 2015b]
Names used in Bifidobacterium longum: Pkb1 (isoform) [Alekseeva 2015a]; Pkb2 (isoform) [Alekseeva 2015a]; Pkb3 (isoform) [Alekseeva 2015a]; Pkb4 (isoform) [Alekseeva 2015a]; Pkb5 (isoform) [Alekseeva 2015a]; Pkb6 (isoform) [Alekseeva 2015a]; serine/threonine protein kinase [Alekseeva 2015a]; StpK [Alekseeva 2015a]; Pkb1 [Alekseeva 2015b]; Pkb2 [Alekseeva 2015b]; Pkb3 [Alekseeva 2015b]; Pkb4 [Alekseeva 2015b]; Pkb5 [Alekseeva 2015b]; Pkb6 [Alekseeva 2015b]

Protein in Streptomyces coelicolor: pkaA (P54739), pkaB (P54740), afsK (P54741) [Bentley 2002]; pkaA (P54739), pkaB (P54740) [Urabe 1995]; afsK (P54741) [Matsumoto 1994, Ueda 1996]; gene afsK [Horinouchi 2003]; pkaD (O83032) [Urabe 2008]; pkaE (Q9ZNB6) [Urabe 2015a, Urabe 2015b]
Natural substrates and products in Streptomyces coelicolor: ATP + a protein -> ADP + a phosphoprotein (involvement of afsK in the regulation of secondary metabolism) [Matsumoto 1994]; ATP + a protein -> ADP + a phosphoprotein (AfsK plays a regulatory role in aerial mycelium formation in Streptomyces griseus) [Ueda 1996]; ATP + AfsR protein -> ADP + AfsR phosphoprotein (kinase AfsK specifically phosphorylates AfsR, a transcriptional activator with ATPase activity, starting a signal transduction pathway via induction of AfsS expression, thereby controlling the secondary metabolism of the bacterium, overview) [Horinouchi 2003]; AfsK is a Hanks-type protein kinase [Horinouchi 2003]; ATP + KbpA protein -> ADP + phosphorylated KbpA protein [Urabe 2015a]
Substrates and products in Streptomyces coelicolor: ATP + a protein -> ADP + a phosphoprotein (self-catalyzed phosphate incorporation into both Ser and Tyr residues of AfsK) [Matsumoto 1994]; ATP + AfsR -> ADP + ? (phosphorylation at both Ser and Thr residues) [Matsumoto 1994]; ATP + AfsR protein -> ADP + AfsR phosphoprotein (phosphorylation of serine and threonine residues by activated kinase AfsK, and by PkaG and SCD10.09, the Streptomyces coelicolor strain A3(2) contains more than 40 enzymes phosphorylating the substrate AsfR) [Horinouchi 2003]; AfsK, PkaG, and SCD10 perform autophosphorylation [Horinouchi 2003]; the recombinant enzyme is autophosphorylated at threonine residues only [Urabe 2015a]; ATP + KbpA recombinant His-tagged substrate, 28 kDa; products: ADP + phospho-KbpA [Urabe 2015b]; recombinant PkaE autophosphorylates at threonine residues only, but not serine or tyrosine residues; products: (not stated) [Urabe 2015b]
Cofactors in Streptomyces coelicolor: ATP [Horinouchi 2003, Urabe 2015b]
Metals and ions in Streptomyces coelicolor: Mg2+ [Horinouchi 2003]; Mg2+ required [Urabe 2015b]; Mn2+ required [Urabe 2015b]
Activators (+) in Streptomyces coelicolor: KbpA (an AfsK-binding protein activates and modulates the enzyme activity) [Horinouchi 2003]; recombinant PkaE is activated by autophosphorylation at threonine residues only, but not serine or tyrosine residues [Urabe 2015b]
Inhibitors (-) in Streptomyces coelicolor: K-252a [Horinouchi 2003]; staurosporine [Horinouchi 2003]
Function in Streptomyces coelicolor: physiological function (the enzyme acts as a negative regulator for blue pigment production) [Urabe 2015a]; evolution the N-terminal region of PkaE is similar to the catalytic domains of several bacterial serine/ threonine protein kinases. In contrast, the C-terminal region of PkaE has no significant sequence similarity to any proteins [Urabe 2015b]; malfunction disruption of chromosomal pkaE results in the overproduction of the actinorhodin-related blue pigment antibiotics [Urabe 2015b]; physiological function enzyme PkaE acts as a negative regulator for production of the secondary metabolites. In addition, PkaE is able to phosphorylate KbpA, a regulator involved in the AfsK–AfsR regulatory pathway [Urabe 2015b]
Localisation in Streptomyces coelicolor: membrane [Matsumoto 1994]; membrane (a hydrophobicity plot indicates the presence of a putative transmembrane spanning sequence downstream of the catalytic domain, suggesting that PkaD is a transmembrane protein kinase) [Urabe 2008]; cytoplasm [Urabe 2015a, Urabe 2015b]
Source tissue in Streptomyces coelicolor: gene pkaE is expressed during the late growth phase in Streptomyces coelicolor A3 (2) M145, which corresponds to the production time of blue pigments, pkaE is expressed during the late growth phase (60 to 84 h), but not the early growth phase (36 to 48 h) Streptomyces coelicolor [Urabe 2015b]
Post-translational modification in Streptomyces coelicolor: phosphoprotein (phosphorylated mainly at Thr) [Urabe 1995]; phosphoprotein (phosphorylated mainly at Thr and slightly at Ser) [Urabe 1995]; phosphoprotein (self-catalyzed phosphate incorporation into both Ser and Tyr residues of AfsK) [Matsumoto 1994]; phosphoprotein (AfsK is autophosphorylated at serine and threonine residues leading to its activation, PkaG and SCD10.09 are autophosphorylated at serine and threonine residues) [Horinouchi 2003]; phosphoprotein (PkaD is found to be phosphorylated by itsself at the threonine and tyrosine residues) [Urabe 2008]; phosphoprotein recombinant PkaE autophosphorylates at threonine residues only, but not serine or tyrosine residues [Urabe 2015b]
Variants in Streptomyces coelicolor: K42N (in vitro phosphorylation assay shows that mutant protein is not able to phosphorylate itself) [Urabe 2008]; K42R (in vitro phosphorylation assay shows that mutant protein is not able to phosphorylate itself) [Urabe 2008]; disruption of chromosomal pkaD results in a significant loss of actinorhodin production. This result implies the involvement of pkaD in the regulation of secondary metabolism [Urabe 2008]; K42N site-directed mutagenesis, inactive mutant [Urabe 2015b]; K42Q site-directed mutagenesis, inactive mutant [Urabe 2015b]; construction of a gene disruption mutant of pkaE [Urabe 2015b]
Subunits in Streptomyces coelicolor: x * 55600, calculated from amino acid sequence [Urabe 2015a]; x * 80000, GST-tagged enzyme, SDS-PAGE [Urabe 2015a]; x * 89000-94000, recombinant GST-tagged wild-type autophosphorylated enzyme PkaE, SDS-PAGE, x * 79500-80000, recombinant GST-tagged mutant enzymes, SDS-PAGE [Urabe 2015b]
Molecular weight in Streptomyces coelicolor: 63900 Da (deduced from cDNA) [Urabe 2008]; 55600 Da [Urabe 2015a]; 80000 Da [Urabe 2015a]
pH optimum in Streptomyces coelicolor: 7.5 (assay at) [Urabe 2008]
Temperature optimum in Streptomyces coelicolor: 30 °C (assay at) [Urabe 2008]; 30 assay at [Urabe 2015b]
pI in Streptomyces coelicolor: 6.2 (calculated from amino acid sequence) [Urabe 2015a]
Cloning in Streptomyces coelicolor: overexpression in Escherichia coli [Urabe 1995]; expression in Escherichia coli [Matsumoto 1994]; expression of AsfK and AsfR in Escherichia coli, expression of PkaG and SCD10.09 in Escherichia coli [Horinouchi 2003]; expressed in Escherichia coli as a His-tagged fusion protein [Urabe 2008]; expressed in Escherichia coli BL21(DE3) cells [Urabe 2015a]; gene pkaE, recombinant expression of GST-tagged wild-type enzyme and mutant enzymes, and of His-tagged enzyme mutant K42N in Escherichia coli strain BL21(DE3)plysS [Urabe 2015b]
Purification in Streptomyces coelicolor: using Ni-NTA chromatography [Urabe 2008]; glutathione Sepharose column chromatography, and gel filtration [Urabe 2015a]; recombinant GST-tagged wild-type enzyme and mutant enzymes, and His-tagged enzyme mutant K42N from Escherichia coli strain BL21(DE3)plysS by glutathione or nickel affinity chromatography, and gel filtration [Urabe 2015b]
Renaturation in Streptomyces coelicolor: the recombinant enzyme is refolded into active forms by stepwise dialysis against buffer containing 50 mM Tris-HCl (pH 8.0), 50 mM NaCl, 1 mM EDTA, and 1 mM dithiothreitol with decreasing urea concentration of 4, 2, and 1 M at 4 °C for 1 h [Urabe 2015a]
Names used in Streptomyces coelicolor: serine/threonine protein kinase afsK [Bentley 2002, Matsumoto 1994, Ueda 1996]; serine/threonine protein kinase pkaA [Bentley 2002, Urabe 1995]; serine/threonine protein kinase pkaB [Bentley 2002, Urabe 1995]; AsfK [Horinouchi 2003]; PkaG [Horinouchi 2003]; SCD10.09 [Horinouchi 2003]; serine/threonine kinase [Horinouchi 2003]; PkaD [Urabe 2008]; serine-threonine kinase [Urabe 2008]; PkaE [Urabe 2015a, Urabe 2015b]; serine/threonine protein kinase [Urabe 2015a]
pH Optimum in Streptomyces coelicolor: 7.2 assay at [Urabe 2015b]

Protein in Drosophila melanogaster: lok (O61267), CkIIalpha (P08181), fu (P23647), MAPk-Ak2 (P49071), CkIalpha (P54367), Pdk1 (Q9W0V1) (CkIIalpha (P08181): alpha-chain) [Adams 2000]; Pka-C2 (P16911), Pka-C3 (P16912) [Kalderon 1988]; Pdk1 (Q9W0V1) [Alessi 1997]; lok (O61267) [Oishi 1998]; fu (P23647) [Therond 1993, Preat 1993, Preat 1990]; MAPk-Ak2 (P49071) [Larochelle 1995]; dco (O76324) [Kloss 1998, Price 1998]; CkIalpha (P54367) [Santos 1996]; CkIIalpha (P08181) (alpha-chain) [Padmanabha 1987, Saxena 1987]; Doa (P49762) [Yun 1994]; at least 3 different isozymes PKNalpha/PKN-1/PAK-1, PKNbeta, and PRK2/PKNgamma/PAK-2 [Mukai 2003]; isozymes alpha, beta, gamma1, gamm2, gamma3, delta, and epsilon [Price 2006]
Reaction and mechanism in Drosophila melanogaster: ATP + a [protein]-(L-serine/L-threonine) = ADP + a [protein]-(L-serine/L-threonine) phosphate (catalytic mechanism and regulation of PKN) [Mukai 2003]
Natural substrates and products in Drosophila melanogaster: enzyme plays a role in germ line establishment [Oishi 1998]; required for pattern formation within embryonic segments and imaginal discs, possible roles of the FUSED protein in signal transduction pathways required for intercellular communication at different stages of development [Therond 1993]; stress-induced activation of MAPKAPK-2, in turn, results in the phosphorylation of small heat-shock proteins [Larochelle 1995]; ATP + a protein -> ADP + a phosphoprotein (casein kinase 1 alpha gene is developmentally regulated and the kinase activity of the protein is induced by DNA damage. Possible requirement in mechanisms associated with DNA repair during early embryogenesis) [Santos 1996]; ATP + SR protein -> ADP + ? (enzyme is essential for eye and embryonic development) [Yun 1994]; regulation mechanism and biological function of PKN [Mukai 2003]; ATP + adenomatous polyposis coli protein -> ADP + phosphorylated adenomatous polyposis coli protein (i.e. APC, APC is phosphorylated in vitro by CKIdelta and CKIepsilon) [Price 2006]; ATP + beta-catenin -> ADP + phosphorylated beta-catenin (phosphorylation at Ser45, priming GSK3beta phosphorylation) [Price 2006]; ATP + protein Cubitus interruptus -> ADP + phosphorylated protein Cubitus interruptus (Ci proteins are important in regulation of Hedgehog signaling, overview) [Price 2006]; ATP + protein LRP6 -> ADP + phosphorylated protein LRP6 (CKIgamma) [Price 2006]; ATP + protein TCF3 -> ADP + phosphorylated protein TCF3 (CKIepsilon) [Price 2006]; multiple CKI family members play a role in both positively and negatively regulating Wnt and Hedgehog signaling, and the regulation of the stability of cytoplasmic beta-catenin, detailed overview, the partial degradation of Ci is promoted by phosphorylation and by a cytoplasmic complex, which includes Costal-2, a microtubule-binding protein, and Fused, a serine-threonine protein kinase [Price 2006]
Substrates and products in Drosophila melanogaster: casein + ATP -> phosphorylated casein + ADP [Padmanabha 1987, Saxena 1987]; the 41000 Da polypeptide of the enzyme and the 32000 Da polypeptide both incorporate phosphate during autophosphorylation [Padmanabha 1987]; enzyme performs autophosphorylation, PKN binds several associated proteins via its ACC domain, i.e. RhoA, a small GTPase, which binds to the ACC domain of PKNalpha forming a catalytic active site, isozyme PRK2/PKNgamma/PAK-2 binds to the large non-transmembrane protein Tyr phosphatase PTP-BL involved in the modulation of cytoskeleton, mediated by PSD-95 [Mukai 2003]; ATP + protein Cubitus interruptus -> ADP + phosphorylated protein Cubitus interruptus (i.e. Ci, e.g. Ci-75 or Ci-155) [Price 2006]
Cofactors in Drosophila melanogaster: ATP [Mukai 2003, Price 2006]
Activators (+) in Drosophila melanogaster: arachidonic acid (activates in vitro, binds at the autoinhibitory site at the C-terminal C2-domain) [Mukai 2003]; phosphorylation of PKN is required for full activation [Mukai 2003]; Rac1 (GTPase, binds and activates PKN) [Mukai 2003]; Rac2 (GTPase, binds and activates PKN) [Mukai 2003]; Rho1 (small GTPase, binds GTP-dependently and activates PKN) [Mukai 2003]; RhoA (small GTPase, binds to the ACC domain of PKNalpha forming a catalytic active site) [Mukai 2003]
Inhibitors (-) in Drosophila melanogaster: PKN possesses an autoinhibitory site at the C-terminal C2 domain, which also binds activating arachidonic acid [Mukai 2003]
Localisation in Drosophila melanogaster: nucleus (localized to the nuclei in a speckled pattern. Dmnk proteins become detectable in both somatic and germ line cell nuclei upon their arrival at the periplasm of the syncytial embryo, but then disappear from the somatic cell nuclei. Consistent with mRNA expression, Dmnk proteins in pole cell nuclei are sustained during gastrulation) [Oishi 1998]; cytoplasm [Santos 1996]
Source tissue in Drosophila melanogaster: embryo (at early cleavage-stages Dmnk transcripts are transiently present throughout the embryo, but become restricted to the posterior pole and then to the newly-formed primordial germ cells by the blastoderm stage. The transcripts are sustained in the pole cells during gastrulation) [Oishi 1998]; oocyte [Oishi 1998]; embryo (present during early embryogenesis) [Santos 1996]; present during early embryogenesis and in adult females [Santos 1996]; isozymes show different tissue distribution [Mukai 2003]
Post-translational modification in Drosophila melanogaster: phosphoprotein (the 41000 Da polypeptide of the enzyme and the 32000 Da polypeptide both incorporate phosphate during autophosphorylation) [Padmanabha 1987]; phosphoprotein (phosphorylation is required for full activation) [Mukai 2003]
Variants in Drosophila melanogaster: dbtS and dbtL mutations, which alter period length of Drosophila circadian rhythms, produce single amino acid changes in conserved regions of the predicted kinase [Kloss 1998]; D173N (the dominant-negative form of CKIgamma inhibits Wnt signaling in a reporter assay in 293T cells, and gish RNAi partially blocks transcription induced by Wg in SL2 cells) [Price 2006]; K73R (the dominant-negative form of CKIgamma inhibits Wnt signaling in a reporter assay in 293T cells, and gish RNAi partially blocks transcription induced by Wg in SL2 cells) [Price 2006]
Subunits in Drosophila melanogaster: alphaxbetax, x * 39833 + x * 24700, calculation from nucleotide sequence [Saxena 1987]; isozyme structure analysis, PKN kinase contains a catalytic domain homologous to that of protein kinase C, as well as a unique regulatory region containing antiparallel coiled-coil domain, the ACC domain, and an autoinhibitory C2 domain binding activators [Mukai 2003]; outside of the kinase domain, CKI family members fall into subfamilies that have little homology to each other and differ in the length and amino acid sequence of their N- and C-terminal extensions [Price 2006]
Molecular weight in Drosophila melanogaster: 24700 Da (alphaxbetax, x * 39833 + x * 24700, calculation from nucleotide sequence) [Saxena 1987]; 39833 Da (alphaxbetax, x * 39833 + x * 24700, calculation from nucleotide sequence) [Saxena 1987]
Cloning in Drosophila melanogaster: alpha-subunit and beta-subunit [Saxena 1987]; overexpression of CKI in Drosophila Kc cell line, the sole Drosophila CKIdelta/epsilon gene, but not CKIalpha, activates a wingless transcriptional reporter in the absence of ligand [Price 2006]
Names used in Drosophila melanogaster: casein kinase I, alpha isoform [Adams 2000]; MAP kinase-activated protein kinase 2 [Adams 2000, Larochelle 1995]; ovarian-specific serine/threonine-protein kinase Lok [Adams 2000, Oishi 1998]; serine/threonine-protein kinase fused [Adams 2000, Therond 1993, Preat 1993, Preat 1990]; serine/threonine-protein kinase Pk61C [Adams 2000, Alessi 1997]; protein kinase DC1 [Kalderon 1988]; protein kinase DC2 [Kalderon 1988]; MAPK-activated protein kinase-2 [Larochelle 1995]; MAPKAPK-2 [Larochelle 1995]; casein kinase Iepsilon [Kloss 1998]; discs overgrown protein kinase [Kloss 1998, Price 1998]; DMCK1 [Santos 1996]; casein kinase II [Padmanabha 1987, Saxena 1987]; protein kinase Doa [Yun 1994]; PKN belongs to the AGC subfamily of protein kinases [Mukai 2003]; PKN [Mukai 2003]; casein kinase I [Price 2006]; the enzyme belongs to the CKI family of serine/threonine protein kinases [Price 2006]

Protein in Oryza sativa: CPK23 (P53682) [Kawasaki 1993]; CPK19 (P53683), CPK7 (P53684) [Breviario 1995]; SAPK4 (Q5N942) [Diedhiou 2008]; studied in [Lu 2015a]; cultivar Dongjin [Lee 2015]; Os03g0763000 (Q8W5G9) (cv. japonica) [Lu 2015b]
Natural substrates and products in Oryza sativa: enzyme is involved in the synthesis of seed storage compounds during seed development [Kawasaki 1993]; ATP + a protein -> ADP + a phosphoprotein [Lee 2015]; ATP + casein -> ADP + phospho-casein (high activity) [Lu 2015b]; rice leaf phosphoproteome analysis, overview [Lu 2015b]
Substrates and products in Oryza sativa: GTP + casein -> GDP + phosphocasein [Lu 2015a]; GTP + RNP29 protein -> GDP + phosphorylated RNP29 protein [Lu 2015a]; ATP + RNP29 -> ADP + phospho-RNP29 (recombinant Strep-tagged substrate expressed from Escherichia coli, phosphorylation of the canonical pCKII motif ESEGE in the model substrate, identification of the RNP29 phosphorylation site by peptide mapping and mass spectrometry) [Lu 2015b]; GTP + RNP29 -> GDP + phospho-RNP29 (recombinant Strep-tagged substrate expressed from Escherichia coli, phosphorylation of the canonical pCKII motif ESEGE in the model substrate, identification of the RNP29 phosphorylation site by peptide mapping and mass spectrometry) [Lu 2015b]
Cofactors in Oryza sativa: ATP [Lu 2015b]; GTP [Lu 2015b]
Metals and ions in Oryza sativa: Ca2+ (enzyme is dependent on Ca2+) [Kawasaki 1993, Breviario 1995]; Mg2+ (dependent on divalent ions such as Mg2+ or Mn2+) [Lu 2015a]; Mn2+ (dependent on divalent ions such as Mg2+ or Mn2+) [Lu 2015a]; Mg2+ (required, activates) [Lu 2015b]; Mn2+ (activates) [Lu 2015b]; the phosphorylation activity is dependent on the presence of divalent ions such as Mg2+ or Mn2+ [Lu 2015b]
Activators (+) in Oryza sativa: polylysine (poly-lysine has a substrate-specific inhibitory effect on the CKII alpha subunit, whereas it stimulates the activity of the CKII holoenzyme) [Lu 2015b]
Inhibitors (-) in Oryza sativa: heparin [Lu 2015a, Lu 2015b]; polylysine [Lu 2015a]; EDTA (complete inhibition) [Lu 2015b]; polylysine (poly-lysine has a substrate-specific inhibitory effect on the CKII alpha subunit, whereas it stimulates the activity of the CKII holoenzyme. Polylysine inhibits RNP29 phosphorylation by CKIIalpha) [Lu 2015b]
Function in Oryza sativa: physiological function (the enzyme is involved in antiviral defense signaling pathways in rice) [Lee 2015]; evolution (several pCKII phosphorylation sites in dicotyledonous plants are not conserved in monocots and algae, suggesting that details of pCKII regulation in plastids have changed during evolution) [Lu 2015b]; physiological function (the plastid casein kinase II is part of the plastid RNA polymerase multisubunit enzyme complex as one of the associated regulatory factors that integrate the transcription machinery into different chloroplast processes. pCKII mediates transcriptional regulation by phosphorylation of RNA polymerase/TAC subunits) [Lu 2015b]
Localisation in Oryza sativa: cytoplasm [Diedhiou 2008]; nucleus [Diedhiou 2008, Lee 2015]; chloroplast [Lu 2015a]; chloroplast (transient expression of GFP fused to the 184 N-terminal amino acids of the OspCKII sequence in rice confirmed the chloroplastic localization of the kinase, subcellular localization analysis. Plastid CKII has a very low abundance. The N-terminal extension of LOC_Os03g55490 functions as a plastid transit peptide in vivo) [Lu 2015b]
Source tissue in Oryza sativa: seed (developing) [Kawasaki 1993]; coleoptile [Breviario 1995]; root [Breviario 1995]; leaf [Lu 2015a, Lee 2015, Lu 2015b]; seedling [Lee 2015, Lu 2015b]
Variants in Oryza sativa: transgenic rice plants are generated with over-expression of SAPK4 under control of the CaMV-35S promoter. Induced expression of SAPK4 results in improved germination, growth and development under salt stress both in seedlings and mature plants. In response to salt stress, the transgenic rice accumulate less Na+ and Cl- and show improved photosynthesis. SAPK4-regulated genes with functions in ion homeostasis and oxidative stress response are identified: the vacuolar H+-ATPase, the Na+/H+ antiporter NHX1, the Cl- channel OsCLC1 and a catalase [Diedhiou 2008]
Subunits in Oryza sativa: chloroplast CKIIs lack the alpha'- and the beta-subunits ad are formed by alpha-subunits only. Oryza sativa contains four CKII alpha subunits with high sequence identity, peptide mapping and mass spectrometry, overview [Lu 2015b]
pH optimum in Oryza sativa: 7.4 (assay at) [Lu 2015b]
Temperature optimum in Oryza sativa: 30 °C (assay at) [Lu 2015b]
Cloning in Oryza sativa: loc os03g55490, DNA and amino acid sequence determination and analysis, sequence comparisons, transient expression of GFP fused to the 184 N-terminal amino acids of the OspCKII sequence in Oryza sativa, recombinant expression of CKIIalpha without chloroplast transit peptide in Escherichia coli strain BL21 [Lu 2015b]
Purification in Oryza sativa: heparin-Sepharose column chromatography [Lu 2015a]; protoplast and chloroplast preparation from rice seedlings, purification of the enzyme from chloroplasts by heparin affinity chromatography [Lu 2015b]
Application in Oryza sativa: molecular biology (SAPK4 regulates ion homeostasis and growth and development under salinity and this indicates a function of SAPK4 as a regulatory factor in plant salt stress acclimation) [Diedhiou 2008]
Names used in Oryza sativa: calcium-dependent protein kinase, isoform 1 [Kawasaki 1993]; calcium-dependent protein kinase, isoform 11 [Breviario 1995]; calcium-dependent protein kinase, isoform 2 [Breviario 1995]; SAPK4 [Diedhiou 2008]; SNF1-type serine-threonine protein kinase [Diedhiou 2008]; chloroplast casein kinase II [Lu 2015a]; CKII [Lu 2015a]; PBL1 [Lee 2015]; serine/threonine protein kinase [Lee 2015]; casein kinase II [Lu 2015b]; CKII alpha [Lu 2015b]; LOC_Os03g55490 (locus name) [Lu 2015b]; OspCKII [Lu 2015b]; plastid casein kinase II [Lu 2015b]; plastid transcription kinase [Lu 2015b]; PTK [Lu 2015b]; RNP kinase [Lu 2015b]

References:
[Adams 2000] Adams, M.D.; Celniker, S.E.; Holt, R.A.; Evans, C.A.; Gocayne, J.D.; et al. The genome sequence of Drosophila melanogaster (2000), Science, 287, 2185-2195.
[Kalderon 1988] Kalderon, D.; Rubin, G.M. Isolation and characterization of Drosophila cAMP-dependent protein kinase genes (1988), Genes Dev., 2, 1539-1556.
[Alessi 1997] Alessi, D.R.; Deak, M.; Casamayor, A.; Caudwell, F.B.; Morrice, N.; Norman, D.G.; Gaffney, P.; Reese, C.B.; MacDougall, C.N.; Harbison, D.; Ashworth, A.; Bownes, M. 3-Phosphoinositide-dependent protein kinase-1 (PDK1): structural and functional homology with the Drosophila DSTPK61 kinase (1997), Curr. Biol., 7, 776-789.
[Oishi 1998] Oishi, I.; Sugiyama, S.; Otani, H.; Yamamura, H.; Nishida, Y.; Minami, Y. A novel Drosophila nuclear protein serine/threonine kinase expressed in the germline during its establishment (1998), Mech. Dev., 71, 49-63.
[Therond 1993] Therond, P.; Busson, D.; Guillemet, E.; Limbourg-Bouchon, B.; Preat, T.; Terracol, R.; Tricoire, H.; Lamour-Isnard, C. Molecular organisation and expression pattern of the segment polarity gene fused of Drosophila melanogaster (1993), Mech. Dev., 44, 65-80.
[Preat 1993] Preat, T.; Therond, P.; Limbourg-Bouchon, B.; Pham, A.; Tricoire, H.; Busson, D.; Lamour-Isnard, C. Segmental polarity in Drosophila melanogaster: genetic dissection of fused in a Suppressor of fused background reveals interaction with costal-2 (1993), Genetics, 135, 1047-1062.
[Preat 1990] Preat, T.; Therond, P.; Lamour-Isnard, C.; Limbourg-Bouchon, B.; Tricoire, H.; Erk, I.; Mariol, M.C.; Busson, D. A putative serine/threonine protein kinase encoded by the segment-polarity fused gene of Drosophila (1990), Nature, 347, 87-89.
[Larochelle 1995] Larochelle, S.; Suter, B. The Drosophila melanogaster homolog of the mammalian MAPK-activated protein kinase-2 (MAPKAPK-2) lacks a proline-rich N-terminus (1995), Gene, 163, 209-214.
[Kawasaki 1993] Kawasaki, T.; Hayashida, N.; Baba, T.; Shinozaki, K.; Shimada, H. The gene encoding a calcium-dependent protein kinase located near the sbe1 gene encoding starch branching enzyme I is specifically expressed in developing rice seeds (1993), Gene, 129, 183-189.
[Breviario 1995] Breviario, D.; Morello, L.; Giani, S. Molecular cloning of two novel rice cDNA sequences encoding putative calcium-dependent protein kinases (1995), Plant Mol. Biol., 27, 953-967.
[Kloss 1998] Kloss, B.; Price, J.L.; Saez, L.; Blau, J.; Rothenfluh, A.; Wesley, C.S.; Young, M.W. The Drosophila clock gene double-time encodes a protein closely related to human casein kinase Iepsilon (1998), Cell, 94, 97-107.
[Price 1998] Price, J.L.; Blau, J.; Rothenfluh, A.; Abodeely, M.; Kloss, B.; Young, M.W. Double-time is a novel Drosophila clock gene that regulates PERIOD protein accumulation (1998), Cell, 94, 83-95.
[Santos 1996] Santos, J.A.; Logarinho, E.; Tapia, C.; Allende, C.C.; Allende, J.E.; Sunkel, C.E. The casein kinase 1 alpha gene of Drosophila melanogaster is developmentally regulated and the kinase activity of the protein induced by DNA damage (1996), J. Cell Sci., 109, 1847-1856.
[Padmanabha 1987] Padmanabha, R.; Glover, C.V. Casein kinase II of yeast contains two distinct alpha polypeptides and an unusually large beta subunit (1987), J. Biol. Chem., 262, 1829-1835.
[Saxena 1987] Saxena, A.; Padmanabha, R.; Glover, C.V. Isolation and sequencing of cDNA clones encoding alpha and beta subunits of Drosophila melanogaster casein kinase II (1987), Mol. Cell. Biol., 7, 3409-3417.
[Yun 1994] Yun, B.; Farkas, R.; Lee, K.; Rabinow, L. The Doa locus encodes a member of a new protein kinase family and is essential for eye and embryonic development in Drosophila melanogaster (1994), Genes Dev., 8, 1160-1173.
[Bentley 2002] Bentley, S.D.; Chater, K.F.; Cerdeno-Tarraga, A.M.; et al. Complete genome sequence of the model actinomycete Streptomyces coelicolor A3(2) (2002), Nature, 417, 141-147.
[Urabe 1995] Urabe, H.; Ogawara, H. Cloning, sequencing and expression of serine/threonine kinase-encoding genes from Streptomyces coelicolor A3(2) (1995), Gene, 153, 99-104.
[Matsumoto 1994] Matsumoto, A.; Hong, S.K.; Ishizuka, H.; Horinouchi, S.; Beppu, T. Phosphorylation of the AfsR protein involved in secondary metabolism in Streptomyces species by a eukaryotic-type protein kinase (1994), Gene, 146, 47-56.
[Ueda 1996] Ueda, K.; Umeyama, T.; Beppu, T.; Horinouchi, S. The aerial mycelium-defective phenotype of Streptomyces griseus resulting from A-factor deficiency is suppressed by a Ser/Thr kinase of S. coelicolor A3(2) (1996), Gene, 169, 91-95.
[Mukai 2003] Mukai, H. The structure and function of PKN, a protein kinase having a catalytic domain homologous to that of PKC (2003), J. Biochem., 133, 17-27.
[Horinouchi 2003] Horinouchi, S. AfsR as an integrator of signals that are sensed by multiple serine/threonine kinases in Streptomyces coelicolor A3(2) (2003), J. Ind. Microbiol. Biotechnol., 30, 462-467.
[Price 2006] Price, M.A. CKI, there's more than one: casein kinase I family members in Wnt and Hedgehog signaling (2006), Genes Dev., 20, 399-410.
[Urabe 2008] Urabe, H.; Aoyagi, N.; Ogawara, H.; Motojima, K. Expression and characterization of the Streptomyces coelicolor serine/threonine protein kinase PkaD (2008), Biosci. Biotechnol. Biochem., 72, 778-785.
[Diedhiou 2008] Diedhiou, C.J.; Popova, O.V.; Dietz, K.J.; Golldack, D. The SNF1-type serine-threonine protein kinase SAPK4 regulates stress-responsive gene expression in rice (2008), BMC Plant Biol., 8, 49.
[Alekseeva 2015a] Alekseeva, M.; Mavletova, D.; Kolchina, N.; Nezametdinova, V.; Danilenko, V. Isolation and purification of recombinant serine/threonine protein kinases of the strain Bifidobacterium longum B379M and investigation of their activity (2015), Biochemistry, 80, 1303-1311.
[Urabe 2015a] Urabe, H.; Ogawara, H.; Motojima, K. Expression and characterization of Streptomyces coelicolor serine/threonine protein kinase PkaE (2015), Biosci. Biotechnol. Biochem., 79, 855-862.
[Lu 2015a] Lu, Q.; Ding, S.; Reiland, S.; Roediger, A.; Roschitzki, B.; Xue, P.; Gruissem, W.; Lu, C.; Baginsky, S. Identification and characterization of chloroplast casein kinase II from Oryza sativa (rice) (2015), J. Exp. Bot., 66, 175-187.
[Lee 2015] Lee, K.; Kim, K. The rice serine/threonine protein kinase OsPBL1 (Oryza sativa Arabidopsis pbs1-like 1) is potentially involved in resistance to rice stripe disease (2015), Plant Growth Regul., 77, 67-75.
[Alekseeva 2015b] Alekseeva, M.; Mavletova, D.; Kolchina, N.; Nezametdinova, V.; Danilenko, V. Isolation and purification of recombinant serine/threonine protein kinases of the strain Bifidobacterium longum B379M and investigation of their activity (2015), Biochemistry, 80, 1303-1311 .
[Urabe 2015b] Urabe, H.; Ogawara, H.; Motojima, K. Expression and characterization of Streptomyces coelicolor serine/threonine protein kinase PkaE (2015), Biosci. Biotechnol. Biochem., 79, 855-862 .
[Lu 2015b] Lu, Q.; Ding, S.; Reiland, S.; Roediger, A.; Roschitzki, B.; Xue, P.; Gruissem, W.; Lu, C.; Baginsky, S. Identification and characterization of chloroplast casein kinase II from Oryza sativa (rice) (2015), J. Exp. Bot., 66, 175-187 .